Iron and Zinc Homeostasis and Interactions: Does Enteric Zinc Excretion Cross-Talk with Intestinal Iron Absorption?
Iron and Zinc Homeostasis and Interactions: Does Enteric Zinc Excretion Cross-Talk with Intestinal Iron Absorption?. Palsa Kondaiah, et al. Nutrients. 2019 Aug;11(8):1885. PMC6722515, Figure 3

Hypothetical model for direct and indirect effects of zinc on intestinal iron absorption and iron homeostasis: During adequate zinc status and dietary intakes, the biliary-pancreatic zinc secreted into the intestinal lumen stimulates the intestinal iron transport via PI3K-IRP2-DMT1 and FPN1. During inadequate zinc intake, reduced pancreatic zinc levels reduces intestinal iron transporter DMT1 and FPN1 expression, leading to increased retention and inhibition of absorption. Similarly, excretion of zinc from tissues such as liver and bone marrow results in declined tissue zinc, and as a consequence reduced FPN1 expression, leading to reduced secretion for erythropoietic needs. Alternately, zinc might prevent inflammation and thus negate its inhibitory effect on iron absorption. During zinc sufficiency, growth signaling mediated by mTORC1 pathway might increase the iron requirements and thus improve iron absorption.
